Reaction: cis-2-enoyl-CoA + H2O = (3R)-3-Hydroxyacyl-CoA
Not balanced or not checked.

The same reaction in each source database:
- KEGG: (3R)-3-Hydroxyacyl-CoA <=> cis-2,3-Dehydroacyl-CoA + H2O

Names: (3R)-3-hydroxyacyl-CoA hydro-lyase; enoyl-CoA hydratase
EC numbers: 4.2.1.17 (enoyl-CoA hydratase)
Source identifiers: KEGG R03224
MetaNetX MNXR148060
